# IKKB

Organism: Mus musculus
Source: iPTMnet
Note: the organism is that of the substrates

Substrates (phosphorylation sites) (6):
- Ikbkg (inhibitor of kappaB kinase gamma): S369 (UniProt); PMID 11971901
- Irf5 (interferon regulatory factor 5): S434 (UniProt); S445 (UniProt); PMID 25326420
- Ripk1 (receptor (TNFRSF)-interacting serine-threonine kinase 1): S25 (UniProt); S6 (UniProt); PMID 30988283
- Nfkbia (nuclear factor of kappa light polypeptide gene enhancer in B cells inhibitor, alpha): S32 (UniProt); S36 (UniProt); PMID 10097128, 7878466
- Tbk1 (TANK-binding kinase 1): S172 (UniProt); PMID 23396211
- Pacsin2 (protein kinase C and casein kinase substrate in neurons 2): S373 (UniProt); PMID 26092940
